omphalotins biosynthetic gene cluster (FunBGCs FBGC00491)

Organism: Omphalotus olearius VT 653.13
Core enzymes: RiPP PP

Genes, in cluster order
- ophB1 (Ompole__000002; Ompole_:cds.g2.t1; 515 aa, +): cytochrome P450 monooxygenase OphB1
- ophC (Ompole__000003; Ompole_:cds.g3.t1; 124 aa, -): hypothetical protein OphC
- ophA (Ompole__000004; Ompole_:cds.g4.t1; 417 aa, +): methyltransferase/omphalotin proprotein OphA
- ophD (373 aa, -): acetyltransferase OphD
- ophB2 (Ompole__000005; Ompole_:cds.g5.t1; 504 aa, +): cytochrome P450 monooxygenase OphB2
- ophP (Ompole__000006; Ompole_:cds.g6.t1; 745 aa, -): prolyl oligopeptidase OphP
- ophE (Ompole__000007; Ompole_:cds.g7.t1; 416 aa, +): hypothetical protein OphE

References: PMID 28581484, doi:10.1038/nchembio.2393